MNXR144538: R06547

Reaction: Cyanidin 3-O-(6-O-p-coumaroyl)glucoside = Shisonin
Not balanced or not checked.
Compounds:
- Cyanidin 3-O-(6-O-p-coumaroyl)glucoside (MNXM1368588; seedM:cpd08878), C30H26O13, charge 0, SMILES O=C(/C=C/C1=CC=C(O)C=C1)OC[C@H]1O[C@@H](OC2=C(C3=CC=C(O)C(O)=C3)OC3=CC(O)=CC(=O)C3=C2)[C@H](O)[C@@H](O)[C@@H]1O
- Shisonin (MNXM1369265; seedM:cpd08879), C36H36O18, charge 0, SMILES O=C1C=C2OC(C3=CC=C(O)C(O)=C3)=C(O[C@@H]3O[C@H](COC(=O)/C=C/C4=CC=C(O)C=C4)[C@@H](O)[C@H](O)[C@H]3O)C=C2C(O[C@@H]2O[C@H](CO)[C@@H](O)[C@H](O)[C@H]2O)=C1
EC numbers: 2.4.1.-

The same reaction in each source database:
- ModelSEED rxn04402 (R06547): Cyanidin 3-O-(6-O-p-coumaroyl)glucoside = Shisonin
